# 17-Hydroxy-19-nor-17alpha-pregn-5(10)-en-3-one
KEGG compound C15003

Properties:
  Formula: C20H30O2
  Exact mass: 302.2246
  Mol weight: 302.451

Cross-references:
  CAS: 6318-07-6
  PubChem: 17396000
  ChEBI: 79526
  NIKKAJI: J332.192D
